# Kcna1 (potassium voltage-gated channel subfamily A member 1)

Organism: Rattus norvegicus
Source: PhosphoSitePlus regulatory sites

Modified sites with a known effect (1):
- S446 phosphorylation: SDLSRRSsSTISKSE | function: activity, induced | note: Reduces the extent of inactivation of the channel | PMID 9497384

Protein type: Channel, potassium; Membrane protein, integral; Membrane protein, multi-pass
UniProt: P10499
